# TC-SUPERFAMILIES: (Transporter Classification Database) (part 2 of 2)

LysE Superfamily
Tsu, Brian V.; Saier, Milton H. (2015). The LysE Superfamily of Transport Proteins Involved in Cell Physiology and Pathogenesis. PloS One 10 (10). doi:10.1371/journal.pone.0137184. ISSN 1932-6203. PMC 4608589. PMID 26474485. Vrljic M, Garg J, Bellmann A, Wachi S, Freudl R, Malecki MJ, Sahm H, Kozina VJ, Eggeling L, Saier MH Jr (1999). The LysE superfamily: topology of the lysine exporter LysE of Corynebacterium glutamicum, a paradyme for a novel superfamily of transmembrane solute translocators. J Mol Microbiol Biotechnol. 1999;1:327-36.
2.A.75 - The L-Lysine Exporter (LysE) Family
2.A.76 - The Resistance to Homoserine/Threonine (RhtB) Family
2.A.77 - The Cadmium Resistance (CadD) Family
2.A.95 - The 6 TMS Neutral Amino Acid Transporter (NAAT) Family
2.A.106 - The Ca2+:H+ Antiporter-2 (CaCA2) Family
2.A.107 - The MntP Mn2+ exporter (MntP) Family
2.A.108 - The Iron/Lead Transporter (ILT) Family
2.A.113 - The Nickel/cobalt Transporter (NicO) Family
2.A.116 - The Peptidoglycolipid Addressing Protein (GAP) Family
2.A.131 - The Aminobenzyl Carbon-arsenic Defining Exporter (ABCDE) Family
5.A.1 - The Disulfide Bond Oxidoreductase D (DsbD) Family
MACPF Superfamily
Vitug + Saier, unpublished results
1.C.12 - The Thiol-activated Cholesterol-dependent Cytolysin (CDC) Family
1.C.39 - The Membrane Attack Complex/Perforin (MACPF) Family
1.C.97 - The Pleurotolysin Pore-forming (Pleurotolysin) Family
Major Intrinsic Protein (MIP) Superfamily
Reizer, J., A. Reizer, and M.H. Saier, Jr. (1993). The MIP family of integral membrane channel proteins: sequence comparisons, evolutionary relationships, reconstructed pathway of evolution, and proposed functional differentiation of the two repeated halves of the proteins. Crit. Rev. Biochem. Mol. Biol. 28: 235-257.
Park, J.H. and M.H. Saier, Jr. (1996). Phylogenetic characterization of the MIP family of transmembrane channel proteins. J. Membr. Biol. 153: 171-180.
1.A.8 - The Major Intrinsic Protein (MIP) Family
1.A.16 - The Formate-Nitrite Transporter (FNT) Family
Membrane Fusion Pore (MFP) Superfamily
The proteins of the MFP superfamily are called hemagglutinins, Hemagglutinin-esterases (HE), fusion proteins, and fusion glycoproteins.
1.G.1 - The Viral Pore-forming Membrane Fusion Protein-1 (VMFP1) Family
1.G.14 - The Influenza Virus Hemagglutinin/Fusion Pore-forming Protein (Influenza-H/FPP) Family
Mer Superfamily
Ai Yamaguchi, Dorjee G. Tamang, Milton H Saier, Jr. (2007). Mercury Transport in Bacteria. Water, Air, and Soil Pollution. 182: 219 - 234.
Timothy Mok, Jonathan S. Chen, Maksim A. Shlykov, Maksim A. Shlykov, Milton H. Saier Jr. (2012). Bioinformatic Analyses of Bacterial Mercury Ion (Hg2+) Transporters. Water, Air, and Soil Pollution. 223: 4445 - 4457.
1.A.72 - The Mer Superfamily
MFS Superfamily
The Major Facilitator Superfamily (MFS) is the largest superfamily of secondary carriers known. It includes a few families of proteins that catalyze processes other than secondary transport. For example, evidence suggests that the Major Intrinsic Protein (MIP) family of aquaporins and glycerol channels is related to the MFS as are Rhomboid proteases and the glycosyl transferase (GT) superfamily (unpublished observations). Chang A.B., Lin R., Studley W.K., Tran C.V., Saier M.H. Jr. 2004. Phylogeny as a Guide to Structure and Function of Membrane Transport Proteins. Mol Membr Biol. 21(3):171-81. Reddy, V.S., M.A. Shlykov, R. Castillo, E.I. Sun, and M.H. Saier, Jr. (2012). The major facilitator superfamily (MFS) revisited. FEBS J. 279: 2022-2035.
2.A.1 - The Major Facilitator Superfamily (MFS)
2.A.2 - The Glycoside-Pentoside-Hexuronide (GPH):Cation Symporter Family
2.A.12 - The ATP:ADP Antiporter (AAA) Family
2.A.17 - The Proton-dependent Oligopeptide Transporter (POT/PTR) Family
2.A.48 - The Reduced Folate Carrier (RFC) Family
2.A.57 - The Equilibrative Nucleoside Transporter (ENT) Family
2.A.60 - The Organo Anion Transporter (OAT) Family
2.A.71 - The Folate-Biopterin Transporter (FBT) Family
2.A.85 - The Aromatic Acid Exporter (ArAE) Family
2.A.100 - The Ferroportin (Fpn) Family
2.A.125 - The Eukaryotic Riboflavin Transporter (E-RFT) Family
9.B.111 - The 6 TMS Lysyl tRNA Synthetase (LysS) Family
9.B.143 - The 6 TMS DUF1275/Pf06912 (DUF1275) Family
Mitochondrial Carrier (MC) Superfamily
2.A.29 (32 families)
Kuan, J. and M.H. Saier, Jr. (1993). The mitochondrial carrier family of transport proteins: structural, functional, and evolutionary relationships. Crit. Rev. Biochem. Mol. Biol. 28: 209-233.
Palmieri, F. and C.L. Pierri. (2010). Mitochondrial metabolite transport. Essays Biochem 47: 37-52.
Palmieri, F., C.L. Pierri, A. De Grassi, A. Nunes-Nesi, and A.R. Fernie. (2011). Evolution, structure and function of mitochondrial carriers: a review with new insights. Plant J. 66: 161-181.
2.A.29 - The Mitochondrial Carrier (MC) Family
Multidrug/Oligosaccharidyl-lipid/Polysaccharide (MOP) Flippase Superfamily
2.A.66 (12 families)
Hvorup, R.N., B. Winnen, A.B. Chang, Y. Jiang, X.F. Zhou, and M.H. Saier, Jr. (2003). The multidrug/oligosaccharidyl-lipid/polysaccharide (MOP) exporter superfamily. Eur J Biochem 270: 799-813.
Yen, M.R., J.S. Chen, J.L. Marquez, E.I. Sun, and M.H. Saier. (2010). Multidrug resistance: phylogenetic characterization of superfamilies of secondary carriers that include drug exporters. Methods Mol Biol 637: 47-64.
2.A.66 - The Multidrug/Oligosaccharidyl-lipid/Polysaccharide (MOP) Flippase Superfamily
Na+ Transporting Mrp Superfamily
Mrp of Bacillus subtilis is a 7 subunit Na+/H+ antiporter complex (2.A.63.1.4). All subunits are homologous to the subunits in other members of this monovalent cation (K+ or Na+): proton antiporter-3 (CPA3) family as well as subunits in the archaeal hydrogenases (3.D.1.4.1 and 3.D.1.4.2) which share many subunits with NADH dehydrogenase subunits (3.D.1). The largest subunit of the Mrp complex (Mrp A and Mrp D) are homologous to the subunits in NADH dehydrogenases (NDH, ND2, ND4 and ND5 in the fungal NADH dehydrogenase complex) and most other NDHs. (TC#3.D.1) as well are subunits in the F420H2 dehydrogenase of Methanosarcina mazei (TC#3.D.9.1.1). (Zickermann et al. 2015). New subunits in three TC families are homologous, and in all such systems, these subunits may function as Na+/K+ and/or H+ transporters.
2.A.63 - The Monovalent Cation (K+ or Na+):Proton Antiporter-3 (CPA3) Family
3.D.1 - The H+ or Na+-translocating NADH Dehydrogenase (NDH) Family
3.D.9 - The H+-translocating F420H2 Dehydrogenase (F420H2DH) Family
O-Antigen Polymerase (OAPol) Superfamily
9.B.67 - The O-antigen Polymerase (OAP) Family
9.B.128 - The O-antigen Polymerase, WzyE (WzyE) Family
Outer Membrane Pore-forming Protein (OMPP) Superfamily I
The OMPPI Superfamily is an exceptionally large superfamily including over 50 TC OMPP families. This conclusion is based on statistical analyses of primary sequence data (B. L. Reddy and M. H. Saier, Jr., PLOS One, DOI: 10.1371; journal.pone.0152733, April 11, 2016).
1.B.1 - The General Bacterial Porin (GBP) Family
1.B.2 - The Chlamydial Porin (CP) Family
1.B.3 - The Sugar Porin (SP) Family
1.B.4 - The Brucella-Rhizobium Porin (BRP) Family
1.B.5 - The Pseudomonas OprP Porin (POP) Family
1.B.6 - The OmpA-OmpF Porin (OOP) Family
1.B.7 - The Rhodobacter PorCa Porin (RPP) Family
1.B.8 - The Mitochondrial and Plastid Porin (MPP) Family
1.B.9 - The FadL Outer Membrane Protein (FadL) Family
1.B.10 - The Nucleoside-specific Channel-forming Outer Membrane Porin (Tsx) Family
1.B.11 - The Outer Membrane Fimbrial Usher Porin (FUP) Family
1.B.12 - The Autotransporter-1 (AT-1) Family
1.B.13 - The Alginate Export Porin (AEP) Family
1.B.14 - The Outer Membrane Receptor (OMR) Family
1.B.15 - The Raffinose Porin (RafY) Family
1.B.16 - The Short Chain Amide and Urea Porin (SAP) Family
1.B.17 - The Outer Membrane Factor (OMF) Family
1.B.18 - The Outer Membrane Auxiliary (OMA) Protein Family
1.B.19 - The Glucose-selective OprB Porin (OprB) Family
1.B.20 - The Two-Partner Secretion (TPS) Family
1.B.21 - The OmpG Porin (OmpG) Family
1.B.22 - The Outer Bacterial Membrane Secretin (Secretin) Family
1.B.23 - The Cyanobacterial Porin (CBP) Family
1.B.25 - The Outer Membrane Porin (Opr) Family
1.B.26 - The Cyclodextrin Porin (CDP) Family
1.B.31 - The Campylobacter jejuni Major Outer Membrane Porin (MomP) Family
1.B.32 - The Fusobacterial Outer Membrane Porin (FomP) Family
1.B.33 - The Outer Membrane Protein Insertion Porin (Bam Complex) (OmpIP) Family
1.B.35 - The Oligogalacturonate-specific Porin (KdgM) Family
1.B.39 - The Bacterial Porin, OmpW (OmpW) Family
1.B.42 - The Outer Membrane Lipopolysaccharide Export Porin (LPS-EP) Family
1.B.43 - The Coxiella Porin P1 (CPP1) Family
1.B.44 - The Probable Protein Translocating Porphyromonas gingivalis Porin (PorT) Family
1.B.49 - The Anaplasma P44 (A-P44) Porin Family
1.B.54 - The Intimin/Invasin (Int/Inv) or Autotransporter-3 (AT-3) Family
1.B.55 - The Poly Acetyl Glucosamine Porin (PgaA) Family
1.B.57 - The Legionella Major-Outer Membrane Protein (LM-OMP) Family
1.B.60 - The Omp50 Porin (Omp50 Porin) Family
1.B.61 - The Delta-Proteobacterial Porin (Delta-Porin) Family
1.B.62 - The Putative Bacterial Porin (PBP) Family
1.B.66 - The Putative Beta-Barrel Porin-2 (BBP2) Family
1.B.67 - The Putative Beta Barrel Porin-4 (BBP4) Family
1.B.68 - The Putative Beta Barrel Porin-5 (BBP5) Superfamily
1.B.70 - The Outer Membrane Channel (OMC) Family
1.B.71 - The Proteobacterial/Verrucomicrobial Porin (PVP) Family
1.B.72 - The Protochlamydial Outer Membrane Porin (PomS/T) Family
1.B.73 - The Capsule Biogenesis/Assembly (CBA) Family
1.B.78 - The DUF3374 Electron Transport-associated Porin (ETPorin) Family
1.B.80 - The Putative Trans-Outer Membrane Electron Flow Porin (TOM-EF) Family
1.B.81 - The DUF2490 Putative Beta Barrel Porin (DUF2490) Family
1.B.92 - The Proteobacterial Outer Membrane Porin, NilB (NilB) Family
9.B.50 - The Outer Membrane Beta-barrel Endoprotease, Omptin (Omptin) Family
9.B.153 - The Putative Beta-Barrel Porin/Alpha Amylase or Phenol_MetA-deg (BBP/AA) Family
9.B.170 - The DUF3187 Putative Porin (DUF3187) Family
9.B.186 - The Putative Lipoprotein Supressor of a ts bamD mutant, YiaD (YiaD) Family
Outer Membrane Pore-forming Protein (OMPP) Superfamily II (MspA Superfamily)
Niederweis, M. (2003). Mycobacterial porins--new channel proteins in unique outer membranes. Mol. Microbiol. 49: 1167-1177; B. L. Reddy and M. H. Saier, Jr., PLOS One, DOI: 10.1371; journal.pone.0152733, April 11, 2016
1.B.24 - The Mycobacterial Porin (MBP) Family
1.B.58 - The Nocardial Hetero-oligomeric Cell Wall Channel (NfpA/B) Family
Outer Membrane Pore-forming Protein (OMPP) Superfamily III
B. L. Reddy and M. H. Saier, Jr., PLOS One, DOI: 10.1371; journal.pone.0152733, April 11, 2016
1.B.28 - The Plastid Outer Envelope Porin of 24 kDa (OEP24) Family
1.B.47 - The Plastid Outer Envelope Porin of 37 kDa (OEP37) Family
Outer Membrane Pore-forming Protein (OMPP) Superfamily IV (Tim17/OEP16/PxMPL (TOP) Superfamily)
B. L. Reddy and M. H. Saier, Jr., PLOS One, DOI: 10.1371; journal.pone.0152733, April 11, 2016 This superfamily includes protein that comprise pores in multicomponent protein translocases as follows: 3.A.8 - [Tim17 (P39515) Tim22 (Q12328) Tim23 (P32897)]; 1.B.69 - [PXMP4 (Q9Y6I8) PMP24 (A2R8R0)]; 3.D.9 - [NDH 21.3 kDa component (P25710)]
1.B.30 - The Plastid Outer Envelope Porin of 16 kDa (OEP16) Family
1.B.69 - The Peroxysomal Membrane Porin 4 (PxMP4) Family
3.A.8 - The Mitochondrial Protein Translocase (MPT) Family
Outer Membrane Pore-forming Protein (OMPP) Superfamily V (Corynebacterial PorA/PorH Superfamily)
Rath, P., O. Saurel, M. Tropis, M. Daffé, P. Demange, and A. Milon. (2013). NMR localization of the O-mycoloylation on PorH, a channel forming peptide from Corynebacterium glutamicum. FEBS Lett. 587: 3687-3691. B. L. Reddy and M. H. Saier, Jr., PLOS One, DOI: 10.1371; journal.pone.0152733, April 11, 2016
1.B.34 - The Corynebacterial Porin A (PorA) Family
1.B.59 - The Outer Membrane Porin, PorH (PorH) Family
P-type ATPase (P-ATPase) Superfamily
3.A.3 (32 families)
Thever, M.D. and M.H. Saier, Jr. (2009). Bioinformatic characterization of p-type ATPases encoded within the fully sequenced genomes of 26 eukaryotes. J. Membr. Biol. 229: 115-130.
Chan, H., V. Babayan, E. Blyumin, C. Gandhi, K. Hak, D. Harake, K. Kumar, P. Lee, T.T. Li, H.Y. Liu, T.C. Lo, C.J. Meyer, S. Stanford, K.S. Zamora, and M.H. Saier, Jr. (2010). The p-type ATPase superfamily. J. Mol. Microbiol. Biotechnol. 19: 5-104.
3.A.3 - The P-type ATPase (P-ATPase) Superfamily
Peroxisomal Peroxin (Pex)11/25/27 (Pex11/25/27) Superfamily
Pex11 of yeast has been shown to be a pore-forming protein (see TC# 1.A.101). It is homologous and similar in size to Pex25 and Pex27. All three proteins are constituents of the Peroxisomal Protein Importer (PPI) Family (see TC# 3.A.20.1.5).
1.A.101 - The Peroxisomal Pore-forming Pex11 (Pex11) Family
Phosphatase - Integral Membrane (5/6/10 TMS) Superfamily
Protein members of the Phosphatase-IM Superfamily can be short with 5 or 6 TMSs or about twice as long with about 10 TMSs. Several of the proteins in both families are annotated as phosphatases.
9.B.105 - The Lead Resistance Fusion Protein (PbrBC) Family
9.B.196 - The Integral Membrane Phosphodiesterase, PAP2 or PgpB (PAP2) Family
Polyphosphate Polymerase/YidH Superfamily
Full length polyphosphate polymerases (TC# 4.E.1) have a C-terminal 3 TMS domain that is in the ubiquitous DUF202 domain/E. coli YidH protein Family (TC# 9.B.51). These small proteins, all with 3 TMSs, are found in bacteria, archaea and eukaryotes.
4.E.1 - The Vacuolar (Acidocalcisome) Polyphosphate Polymerase (V-PPP) Family
9.B.51 - The Uncharacterized DUF202/YidH (YidH) Family
Pore-forming Cytotoxin (PfCTx) Superfamily
The PfCTx superfamily consists of proteins, most of them large (between about 500 - 5000 aas), made by a wide range of organisms (a wide range of bacteria and eukaryotes).
1.C.41 - The Tripartite Haemolysin BL (HBL) Family
1.C.105 - The Bacillus thuringiensis Vegetative Insecticidal Protein-3 (Vip3) Family
Protein Kinase (PK) Superfamily
Protein kinase domains are sometimes found in transport proteins. These include TC#s 1.A.87.2.1-6, i.E.43.3.3, 1.I.1.1.3, 1.A.105.1.1, 1.I.1.1.3 (with four such proteins in this system), 8.A.23.1.7, 8.A.104.1. 9.A.15.1.1, 9.B.45.1.3 and 9.B.106.3.1-3. Some of these proteins have channel/transport domains distinct from the kinase domains.
1.E.43 - The Putative Transglycosylase-associated Holin (T-A Hol) Family
8.A.104 - The 5'-AMP-activated protein kinase (AMPK) Family
9.A.15 - The Autophagy-related Phagophore-formation Transporter (APT) Family
9.B.106 - The Pock Size-determining Protein (PSDP) Family
PTS-AG Superfamily
Chang A.B., Lin R., Studley W.K., Tran C.V., Saier M.H. Jr. 2004. Phylogeny as a Guide to Structure and Function of Membrane Transport Proteins. Mol Membr Biol. 21(3):171-81.
4.A.5 - The PTS Galactitol (Gat) Family
4.A.7 - The PTS L-Ascorbate (L-Asc) Family
PTS-GFL Superfamily
Chang A.B., Lin R., Studley W.K., Tran C.V., Saier M.H. Jr. 2004. Phylogeny as a Guide to Structure and Function of Membrane Transport Proteins. Mol Membr Biol. 21(3):171-81.
Nguyen T.X., Yen M.R., Barabote R.D., Saier M.H. Jr. 2006. Topological predictions for integral membrane permeases of the phosphoenolpyruvate:sugar phosphotransferase system. J Mol Microbiol Biotechnol. 11(6):345-60.
Chen, J.S., V. Reddy, J.H. Chen, M.A. Shlykov, W.H. Zheng, J. Cho, M.R. Yen, and M.H. Saier, Jr. (2011). Phylogenetic characterization of transport protein superfamilies: superiority of SuperfamilyTree programs over those based on multiple alignments. J. Mol. Microbiol. Biotechnol. 21: 83-96.
4.A.1 - The PTS Glucose-Glucoside (Glc) Family
4.A.2 - The PTS Fructose-Mannitol (Fru) Family
4.A.3 - The PTS Lactose-N,N'-Diacetylchitobiose-β-glucoside (Lac) Family
4.A.4 - The PTS Glucitol (Gut) Family
Resistance-Nodulation-Cell Division (RND) Superfamily
2.A.6 (9 families) Tseng, T.T., K.S. Gratwick, J. Kollman, D. Park, D.H. Nies, A. Goffeau, and M.H. Saier, Jr. (1999). The RND permease superfamily: an ancient, ubiquitous and diverse family that includes human disease and development proteins. J. Mol. Microbiol. Biotechnol. 1: 107-125.
Yen, M.R., J.S. Chen, J.L. Marquez, E.I. Sun, and M.H. Saier. (2010). Multidrug resistance: phylogenetic characterization of superfamilies of secondary carriers that include drug exporters. Methods Mol Biol 637: 47-64.
2.A.6 - The Resistance-Nodulation-Cell Division (RND) Superfamily
Retromer Superfamily
Retromer complexes function to recycle proteins including integral membrane proteins in various membrane, plasma and vacuolar membranes.
9.A.3 - The Sorting Nexin27 (SNX27)-Retromer Assembly Apparatus
9.A.63 - The Retromer-dependent Vacuolar Protein Sorting (R-VPS) Family
RTX-toxin Superfamily
Chen, J.S., V. Reddy, J.H. Chen, M.A. Shlykov, W.H. Zheng, J. Cho, M.R. Yen, and M.H. Saier, Jr. (2011). Phylogenetic characterization of transport protein superfamilies: superiority of SuperfamilyTree programs over those based on multiple alignments. J. Mol. Microbiol. Biotechnol. 21: 83-96.
1.C.11 - The Pore-forming RTX Toxin (RTX-toxin) Family
1.C.56 - The Pseudomonas syringae HrpZ Target Host Cell Membrane Cation Channel (HrpZ) Family
1.C.57 - The Clostridial Cytotoxin (CCT) Family
Synaptotagmin Domain-containing Superfamily
Several proteins in TCDB contain one or two ~100 aa synaptotagmin domains that are involved in calcium and receptor signalling as well as intracellular lipid transport (Pinheiro et al., 2016; PMID# 27731902).
8.A.30 - The Nedd4-Family Interacting Protein-2 (Nedd4) Family
8.A.78 - The Insulin Secretion-regulating Lipid Transporter TMEM24 (TMEM24) Family
9.A.48 - The Unconventional Protein Secretion (UPS) System
9.A.57 - The Extended-Synaptotagmin (E-Syt) Family
Tetraspan Junctional Complex Protein (4JC) Superfamily
Hua, V.B., A.B. Chang, J.H. Tchieu, N.M. Kumar, P.A. Nielsen, and M.H. Saier, Jr. (2003). Sequence and phylogenetic analyses of 4 TMS junctional proteins of animals: connexins, innexins, claudins and occludins. J. Membr. Biol. 194: 59-76; Attwood MM, Krishnan A, Pivotti V, Yazdi S, Almen MS, Schioth HB. Topology based identification and comprehensive classification of four-transmembrane helixcontaining proteins (4TMs) in the human genome. BMC Genomics. 2016 PMID: 27030248; Chou A, Lee A, Hendargo KJ, Reddy VS, Shlykov MA, Kuppusamykrishnan H, Medrano-Soto A, Saier MH Jr. (2017). Characterization of the tetraspan junctional complex (4JC) superfamily. Biochim Biophys Acta. 2017 Mar;1859(3):402-414. PMID 27916633.
1.H.1 - The Claudin Tight Junction (Claudin1) Family
1.H.2 - The Invertebrate PMP22-Claudin (Claudin2) Family
1.A.24 - The Gap Junction-forming Connexin (Connexin) Family
1.A.36 - The Intracellular Chloride Channel (ICC) Family
1.A.64 - The Plasmolipin (Plasmolipin) Family
1.A.81 - The Low Affinity Ca2+ Channel (LACC) Family
1.A.82 - The LHFPL Tetraspan Protein (LTSP) Family
1.A.84 - The Calcium Homeostasis Modulator Ca2+ Channel (CALHM-C) Family
8.A.16 - The Ca+ Channel Auxiliary Subunit γ1-γ8 (CCAγ) Family
9.A.27 - The Non-Classical Protein Exporter (NCPE) Family
9.A.46 - The Clarin (CLRN) Family
9.B.41 - The Occludin (Occludin) Family
9.B.130 - The Tetraspan Vesicle Membrane Protein (TVP) Family
9.B.179 - The MscS/DUF475 (DUF475) Family
The Toxin/Amyloid/Protease Inhibitor (TAPI) Superfamily
The TAPI Superfamily consists of large native proteins of several hundred residues as well as small proteolytically processed proteins of about 60 - 120 residues. In the shorter proteins, the same region of the large proteins is the active species.
1.C.50 - The Amyloid β-Protein Peptide (AβPP) Family
8.B.13 - The Sea Anemone Peptide Toxin Class 2 (Kalicludine) Family
The YIP (YIP) superfamily
These proteins usually have 4 - 6 TMSs and function in intracellular protein trafficking in eukaryotes and as protein chaparone proteins in prokaryotes.
9.B.29 - The 4-5 TMS Putative Chaparone (4-5PC) Family
9.B.135 - The Membrane Trafficking Yip (Yip) Family
Transmembrane Acyl Transferease (TmAT) Superfamily
These acyltransferases usually have 9 or 10 TMSs.
9.B.97 - The Acyltransferase-3/Putative Acetyl-CoA Transporter (ATAT) Family
9.B.169 - The Integral Membrane Protein (8 -10 TMSs) YeiB or DUF418 (YeiB) Family
Transmembrane One Electron Transfer Cytochrome Superfamily
The multi-component families listed under this superfamily share several constituents, and all are included in subfamily 5.B. However, two other families, 5.A.3 and 3.D.7, contain constituents that are homologous to some of these proteins.
5.B.3 - The Geobacter Nanowire Electron Transfer (G-NET) Family
5.B.5 - The Extracellular Metal Oxido-Reductase (EMOR) Family
5.B.8 - The Trans-Outer Membrane Electron Transfer Porin/Cytochrome Complex (ET-PCC) Family
5.B.11 - The One Electron Transmembrane Transfer Complex (TmcABCD) Family
5.B.12 - The One Electron Transmembrane Transfer Complex (DsrMKJOP) Family
5.B.13 - The One Electron Transmembrane Transfer Complex (HmcABCDEF) Family
Transporter-Opsin-G protein-coupled receptor (TOG) Superfamily
Yee, D.C., M.A. Shlykov, A. Västermark, V.S. Reddy, S. Arora, E.I. Sun, and M.H. Saier, Jr. (2013). The transporter-opsin-G protein-coupled receptor (TOG) superfamily. FEBS J. 280: 5780-5800.
2.A.43 - The Lysosomal Cystine Transporter (LCT) Family
2.A.52 - The Ni2+-Co2+ Transporter (NiCoT) Family
2.A.82 - The Organic Solute Transporter (OST) Family
2.A.102 - The 4-Toluene Sulfonate Uptake Permease (TSUP) Family
2.A.104 - The L-Alanine Exporter (AlaE) Family
2.A.119 - The Organo-Arsenical Exporter (ArsP) Family
2.A.123 - The Sweet; PQ-loop; Saliva; MtN3 (Sweet) Family
2.A.129 - The Lipid-linked Sugar Translocase (LST) Family
3.E.1 - The Ion-translocating Microbial Rhodopsin (MR) Family
3.E.3 - The HelioRhodopsin (HelioR) Family
9.B.191 - The Endoplasmic Reticulum Retention Receptor (KDELR) Family
Urea Transporter/Na+ Exporter (UT/RnfD/NqrB) Superfamily
The Na+ pumping NQR (3.D.5) and RNF (3.D.6) families include protein complexes of six homologous but dissimilar subunits. Two of the six subunits, NqrD and NqrE, and RnfA and RnfD are homologous to each other. However, within 3.D.5 and 3.D.6, only one of the six protein constituents, NqrB and RnfD, respectively, is homologous to Urea Transporters (UT, 1.A.28), and these are believed to be responsible for Na+ transport.
1.A.28 - The Urea Transporter (UT) Family
3.D.5 - The Na+-translocating NADH:Quinone Dehydrogenase (Na-NDH or NQR) Family
3.D.6 - The Putative Ion (H+ or Na+)-translocating NADH:Ferredoxin Oxidoreductase (NFO or RNF) Family
VIC Superfamily
Chang A.B., Lin R., Studley W.K., Tran C.V., Saier M.H. Jr. 2004. Phylogeny as a Guide to Structure and Function of Membrane Transport Proteins. Mol Membr Biol. 21(3):171-81.
1.A.1 - The Voltage-gated Ion Channel (VIC) Superfamily
1.A.2 - The Inward Rectifier K+ Channel (IRK-C) Family
1.A.3 - The Ryanodine-Inositol 1,4,5-triphosphate Receptor Ca2+ Channel (RIR-CaC) Family
1.A.4 - The Transient Receptor Potential Ca2+ Channel (TRP-CC) Family
1.A.5 - The Polycystin Cation Channel (PCC) Family
1.A.10 - The Glutamate-gated Ion Channel (GIC) Family of Neurotransmitter Receptors
2.A.38 - The K+ Transporter (Trk) Family
Viral Envelope Fusion Protein (Env-FP) Superfamily
KeyNey
1.G.2 - The Viral Pore-forming Membrane Fusion Protein-2 (VMFP2) Family
1.G.9 - The Syncytin (Syncytin) Family
1.G.12 - The Avian Leukosis Virus gp95 Fusion Protein (ALV-gp95) Family
1.G.17 - The Bovine Leukemia Virus Envelop Glycoprotein (BLV-Env) Family
1.G.18 - The SARS-CoV Fusion Peptide in the Spike Glycoprotein Precursor (SARS-FP) Family